Curated chemical-gene interactions, Comparative Toxicogenomics Database
Organism: Homo sapiens

The compound results in increased expression of mRNA:
- IL13, IL4, IL5, TNF (PMID 21252390)
- CYP1A1, MAFF (PMID 20491607)
- CXCL8 (PMID 21920952)

The compound results in increased phosphorylation of protein:
- MAPK8, MAPK9 (PMID 27129696)

The compound results in increased expression of protein:
- ICAM1 (PMID 29540657)

Interactions in context:
- the compound inhibits the reaction [Lipopolysaccharides results in increased phosphorylation of MAPK8 protein] (PMID 27129696)
- the compound inhibits the reaction [Lipopolysaccharides results in increased phosphorylation of MAPK9 protein] (PMID 27129696)

Effects on cell and tissue processes:
- the compound results in increased monocyte activation involved in immune response, in THP-1 Cells (PMID 29540657)
- the compound results in increased positive regulation of cell death, in THP-1 Cells (PMID 29540657)
- the compound inhibits the reaction [Lipopolysaccharides results in increased positive regulation of p38MAPK cascade], in Dendritic Cells, Cell Line, Tumor (PMID 27129696)
- the compound results in increased positive regulation of p38MAPK cascade, in Dendritic Cells, Cell Line, Tumor (PMID 27129696)

Compound: phthalic anhydride (MeSH C043103)
